Reaction: dimethylamine:[Co(I) corrinoid protein] Co-methyltransferase
KEGG reaction R10015

Equation
Dimethylamine + Co(I) corrinoid protein <=> Methylamine + Methyl-Co(III) corrinoid protein

Compounds
- Methylamine (C00218, CH5N)
- Dimethylamine (C00543, C2H7N)
- Methyl-Co(III) corrinoid protein (C06020, C20H3CoN4R21)
- Co(I) corrinoid protein (C06021, C19CoN4R21)

Substrate-product pairs
- Methylamine / Dimethylamine (RC00556)
- Methyl-Co(III) corrinoid protein / Co(I) corrinoid protein (RC01144)

Enzymes
- dimethylamine---corrinoid protein Co-methyltransferase (EC 2.1.1.249)

Orthologs
- dimethylamine---corrinoid protein Co-methyltransferase (mtbB, K16178)

Comment
- subsequently R10000
- specific for dimethylamine corrinoid protein

Cross-references
- RHEA: 41178
